CIAPIN1: pathway-derived functional interactions
Reactome functional interaction network. Organism: Homo sapiens.

CIAPIN1 acts on [catalysis] NUBP1, NUBP2.
CIAPIN1 is acted on by [activation] ABCB7.
CIAPIN1 is acted on by [expression control] YY1.
CIAPIN1 is functionally linked, without direction, to [same complex] NDOR1.